Ligand-dependent LRP6 endocytosis
Keeping Wnt Signalosome in Check by Vesicular Traffic. QIANG FENG, et al. J Cell Physiol. ;230(6):1170-1180. PMC4433473, F3

Ligand-dependent LRP6 endocytosis. (A) Wnt induces caveolar endocytosis of LRP6, activating β-catenin pathway; whereas DKK1 shifts LRP6 away from rafts into the clathrin-dependent endocytotic and degradative pathway thereby inhibiting β-catenin pathway. Note that MVB is proposed to sequester the signalosome for sustained pathway activation. (B) DKK1 binds Kremen and LRP6 to induce internalization of the newly formed ternary complex, removing surface LRP6 hence inhibiting β-catenin signaling pathway.

Candidate Homo sapiens genes, from OCR of the figure and alias matching: LRP6, LRP5, DKK1, CTNNB1, TCF4
Candidate Mus musculus genes, from OCR of the figure and alias matching: Lrp6, Lrp5, Dkk1, Rab7, Ctnnb1, Tcf4
